Acetaldehyde
Mus musculus, Comparative Toxicogenomics Database, MeSH D000079

Acetaldehyde affects the expression of mRNA:
- Alx1, Axin2, Col2a1, Cripto, Cyp7b1, Dkk1, Dmd, Efna1, Eomes, Epha4, Erbb2, Etv4, Evx1, Fgf8, Foxa2, Foxg1, Fzd4, Fzd8, Galr2, Gas1, Gbx2, Gcm1, Gli2, Hes5, Hhex, Hoxb1, Hoxb4, Hoxb5, Hoxc4, Hoxd4, Hsd17b7, Irx5, Itga8, Lef1, Lefty1, Mecom, Myc, Myo6, Nodal, Nrp1, Nrtn, Otx2, Pbx1, Pcdh8, Pcsk9, Peg12, Porcn, Prrx2, Ptprz1, Rspo3, Slit2, Slit3, Slitrk5, Spry2, Stmn3, Tcf7, Tgfb2, Top2b, Ulk2, Vasp, Wnt5a, Wnt5b (PMID 22634333)
- Col1a1 (PMID 17949463)

Acetaldehyde results in increased expression of mRNA:
- Col1a1, Col1a2 (PMID 10069557)
- Adipoq (PMID 17949463)
- Ccn2 (PMID 19280452)
- Prl2c2 (PMID 14514435)

Acetaldehyde results in increased expression of protein:
- Adipoq, Adipor2 (PMID 17949463)
- Cebpb (PMID 10613735)
- Nfic (PMID 7768510)
- Tgfb1 (PMID 15130784)

Acetaldehyde results in increased lipidation of protein:
- Map1lc3b (PMID 24492484)

Acetaldehyde results in decreased expression of mRNA:
- Pax6 (PMID 22634333)

Interactions in context:
- [ADH1 protein co-treated with Ethanol] results in increased abundance of Acetaldehyde (PMID 11981770)
- ADH1 protein results in increased chemical synthesis of Acetaldehyde (PMID 11893554)
- [ADH1 protein results in increased metabolism of Ethanol] which results in increased chemical synthesis of Acetaldehyde (PMID 7646056)
- Cyanamide promotes the reaction [[ADH1 protein co-treated with Ethanol] results in increased abundance of Acetaldehyde] (PMID 11981770)
- Cyanamide promotes the reaction [[ADH1 protein results in increased metabolism of Ethanol] which results in increased chemical synthesis of Acetaldehyde] (PMID 7646056)
- Acetaldehyde promotes the reaction [ADIPOQ protein results in decreased expression of COL1A1 mRNA] (PMID 17949463)
- LEP protein affects the reaction [Acetaldehyde results in increased expression of ADIPOQ protein] (PMID 17949463)
- Acetaldehyde inhibits the reaction [LEP protein results in increased expression of ADIPOR2 protein] (PMID 17949463)
- ALDH1A1 protein results in increased metabolism of Acetaldehyde (PMID 21256123)
- [CGA protein results in increased abundance of Acetaldehyde] which results in decreased expression of ALDH1A1 mRNA (PMID 22285649)
- [CGA protein results in increased abundance of Acetaldehyde] which results in increased expression of ALDH1A1 mRNA (PMID 22285649)
- [CGA protein results in increased abundance of Acetaldehyde] which results in increased expression of ALDH1A2 mRNA (PMID 22285649)
- [CGA protein results in increased abundance of Acetaldehyde] which results in increased expression of ALDH1A7 mRNA (PMID 22285649)
- ALDH2 protein affects the susceptibility to Acetaldehyde (PMID 18303182)
- ALDH2 protein mutant form results in decreased metabolism of Acetaldehyde (PMID 16340452)
- ALDH2 protein results in increased metabolism of Acetaldehyde (PMID 16340452)
- [CGA protein results in increased abundance of Acetaldehyde] which results in increased expression of ALDH2 mRNA (PMID 22285649)
- ALDH3A1 protein results in increased metabolism of Acetaldehyde (PMID 21256123)
- [CGA protein results in increased abundance of Acetaldehyde] which results in increased expression of ALDH3A2 mRNA (PMID 22285649)
- [CGA protein results in increased abundance of Acetaldehyde] which results in increased expression of ALDH7A1 mRNA (PMID 22285649)
- [CGA protein results in increased abundance of Acetaldehyde] which results in increased expression of ALDH9A1 mRNA (PMID 22285649)
- CAT protein inhibits the reaction [Acetaldehyde results in increased expression of COL1A1 mRNA] (PMID 10613735)
- CCN2 protein results in increased abundance of Acetaldehyde (PMID 19280452)
- [Ethanol results in increased expression of CCN2 protein] which results in increased abundance of Acetaldehyde (PMID 19280452)
- Acetaldehyde promotes the reaction [CEBPB protein binds to COL1A1 enhancer] (PMID 10613735)
- [CGA protein results in increased abundance of Acetaldehyde] which results in increased expression of CYP11A1 mRNA (PMID 22285649)
- [CGA protein results in increased abundance of Acetaldehyde] which results in increased expression of CYP17A1 mRNA (PMID 22285649)
- [CGA protein results in increased abundance of Acetaldehyde] which results in increased expression of CYP19A1 mRNA (PMID 22285649)
- [CGA protein results in increased abundance of Acetaldehyde] which results in increased expression of HSD17B1 mRNA (PMID 22285649)
- [CGA protein results in increased abundance of Acetaldehyde] which results in increased expression of HSD3B1 mRNA (PMID 22285649)
- [CGA protein results in increased abundance of Acetaldehyde] which results in increased expression of STAR mRNA (PMID 22285649)
- Hydrogen Peroxide promotes the reaction [Acetaldehyde results in increased expression of COL1A1 mRNA] (PMID 10613735)
- TGFB1 protein promotes the reaction [Acetaldehyde results in increased expression of COL1A1 mRNA] (PMID 8660697)
- Acetaldehyde promotes the reaction [NFIC protein binds to COL1A2 promoter] (PMID 7768510)
- calphostin C inhibits the reaction [Acetaldehyde results in increased expression of COL1A2 mRNA] (PMID 10069557)
- LEP protein affects the reaction [Acetaldehyde results in increased expression of COL1A2 mRNA] (PMID 15130784)
- NFIC protein promotes the reaction [Acetaldehyde results in increased expression of COL1A2 mRNA] (PMID 7768510)
- Tretinoin inhibits the reaction [Acetaldehyde results in increased expression of COL1A2 mRNA] (PMID 10729205)
- tricyclodecane-9-yl-xanthogenate inhibits the reaction [Acetaldehyde results in increased expression of COL1A2 mRNA] (PMID 10069557)
- Aminoglutethimide inhibits the reaction [[FSHB protein co-treated with LHB protein co-treated with Testosterone] results in increased abundance of Acetaldehyde] (PMID 22285649)
- [FSHB protein co-treated with LHB protein co-treated with Testosterone] results in increased abundance of Acetaldehyde (PMID 22285649)
- LEP protein affects the reaction [Acetaldehyde results in increased expression of TGFB1 protein] (PMID 15130784)
- Cyanamide promotes the reaction [Acetaldehyde results in increased lipidation of MAP1LC3B protein] (PMID 24492484)

Effects on cell and tissue processes:
- [Ethanol affects acetaldehyde metabolic process] which results in increased abundance of Acetaldehyde, in Serum (PMID 39988212)
- [N-Methyl-3,4-methylenedioxyamphetamine affects acetaldehyde metabolic process] which results in decreased secretion of Acetaldehyde, in Hepatocytes, Cells, Cultured (PMID 30255327)
- Acetaldehyde results in increased negative regulation of dopamine secretion, in Neostriatum, Extracellular Space (PMID 26711020)
- ALDH2 protein inhibits the reaction [Acetaldehyde results in increased negative regulation of dopamine secretion], in Neostriatum, Extracellular Space (PMID 26711020)
- Acetaldehyde results in increased negative regulation of serotonin secretion, in Neostriatum, Extracellular Space (PMID 26711020)
- ALDH2 protein inhibits the reaction [Acetaldehyde results in increased negative regulation of serotonin secretion], in Neostriatum, Extracellular Space (PMID 26711020)
- Acetaldehyde results in increased positive regulation of cell death, in Hepatocytes, Cell Line, Tumor (PMID 28821405)
- ALDH3A1 protein promotes the reaction [benzyl isothiocyanate inhibits the reaction [Acetaldehyde results in increased positive regulation of cell death]], in Hepatocytes, Cell Line, Tumor (PMID 28821405)
- benzyl isothiocyanate inhibits the reaction [Acetaldehyde results in increased positive regulation of cell death], in Hepatocytes, Cell Line, Tumor (PMID 28821405)
- NFE2L2 protein promotes the reaction [benzyl isothiocyanate inhibits the reaction [Acetaldehyde results in increased positive regulation of cell death]], in Hepatocytes, Cell Line, Tumor (PMID 28821405)
